MNXR187906: reaction in the MetaNetX namespace

Reaction: Seryl-Seryl-Carrier-Proteins (MNXM1091466) + diphosphate (MNXM11) + AMP (MNXM728294) = ATP (MNXM3) + L-serine (MNXM737787) + ACP (MNXM740696)
Not balanced or not checked.

The same reaction in each source database:
- ModelSEED rxn48285: ATP + L-Serine + ACP = PPi + AMP + Seryl-Seryl-Carrier-Proteins
